2 reactions in ModelSEED biochemistry, ordered through shared intermediates.

1. rxn43978 | unnamed reaction | H2O + 2-Chloroacrylate <=> 2-chloro-2-hydroxypropanoate | dG'0 -2.2 +/- 0.4 kcal/mol (eQuilibrator)
2. rxn42373 | unnamed reaction | 2-chloro-2-hydroxypropanoate => Pyruvate + H+ + Cl-

The MetaCyc pathway above is 2-chloroacrylate degradation II.
Classes: 2-Chloroacrylate-Degradation; Chlorinated Compound Degradation; Degradation/Utilization/Assimilation